Organism: Homo sapiens

Regulation collected from pathway and interaction resources:
- SHMT1+SLC6A5 complex acts on [this complex] [CellChatDB, CellPhoneDB; PMID 9131721]
- SHMT1+SLC6A9 complex acts on [this complex] [CellChatDB, CellPhoneDB; PMID 9131721]
- SHMT2+SLC6A5 complex acts on [this complex] [CellChatDB, CellPhoneDB; PMID 9131721]
- SHMT2+SLC6A9 complex acts on [this complex] [CellChatDB, CellPhoneDB; PMID 9131721]

Intercellular roles and location: cell surface, ion channel, plasma membrane, receptor, transmembrane, transporter

Target: GLRA1+GLRB
Identifier: complex of P23415_P48167